One lipid class (a kind of Isogloboside), from SwissLipids.
SMILES: O([C@@H]1[C@H](O[C@@H](OC[C@@H]([C@@H](*)O)NC(=O)*)[C@@H]([C@H]1O)O)CO)[C@@H]2O[C@@H]([C@@H]([C@@H]([C@H]2O)O[C@H]3O[C@@H]([C@@H]([C@@H]([C@H]3O)O[C@H]4[C@@H]([C@H]([C@H]([C@@H](CO)O4)O)O[C@@H]5O[C@@H]([C@@H]([C@@H]([C@H]5O)O)O)CO)NC(C)=O)O)CO)O)CO

The entry described above is Isogloboside Gal-iGb4Cer.